Organism: Pseudomonas aeruginosa PAO1
Location: Cytoplasmic
General function: metabolic process
Specific function: oxidoreductase activity

Gene Ontology
Function: oxidoreductase activity
Process: metabolic process

Protein: probable short-chain dehydrogenase (PA1827)